Mcm4: innate immunity interactions
Curated in InnateDB. Organism: Mus musculus.

- Complex of 291 interactors (physical association; G3bp1 rna, Mug1 rna, Sepsecs rna, Kif24 rna, Rtn3 rna, Tmem210 rna, Bpifb5 rna, Bcas1 rna, Mamld1 rna, 4933411K16Rik rna, Mfge8 rna, Tead3 rna, Cope rna, P4htm rna, Dnttip1 rna, Rab11fip2 rna, Dnajc10 rna, Src rna, Fbxo28 rna, Fstl4 rna, Mrpl15 rna, Zc3h10 rna, Mob3b rna, Mt4 rna, Bdkrb1 rna, Hmox1 rna, 6030452D12Rik rna, Ubr3 rna, Ikbke rna, Ctnna1 rna, Dcaf7 rna, Kndc1 rna, Camk1g rna, Dcaf5 rna, Hira rna, Ranbp2 rna, Kpnb1 rna, Mink1 rna, BC025446 rna, 1700019G17Rik rna, Ddx17 rna, Taar9 rna, Pgf rna, Mapk8ip2 rna, Rps2 rna, Slc25a4 rna, Chid1 rna, Slc25a1 rna, Pycrl rna, Tmprss3 rna, Gm6460 rna, Draxin rna, Tnxb rna, Fus rna, Rangap1 rna, Stk17b rna, Gtpbp6 rna, Fgfr4 rna, Miox rna, 2310061C15Rik rna, Tnrc6c rna, Nlrc5 rna, Epn1 rna, Dlst rna, Neu1 rna, Asb13 rna, Rere rna, Luc7l2 rna, Srsf1 rna, Ccnc rna, Ebf4 rna, Chd4 rna, Mknk2 rna, Hadh rna, Scarf2 rna, 2310036O22Rik rna, Acsf2 rna, Cxcr4 rna, Ddi2 rna, Mtch2 rna, Zfp692 rna, Ifngr2 rna, March6 rna, Rundc3a rna, Snhg3 rna, Kpna2 rna, Sox15 rna, BC005537 rna, Hdac10 rna, Pcsk7 rna, Npm3 rna, Pfkl rna, Gabarap rna, Serpina10 rna, Ddx51 rna, Sdk2 rna, Csnk1g2 rna, Pi4ka rna, Rnf115 rna, Sumo3 rna, Gnpat rna, Masp2 rna, Tbrg4 rna, Vamp2 rna, Sdf2l1 rna, Alg9 rna, Cth rna, Parvg rna, Tssk5 rna, Sh3rf1 rna, Zranb2 rna, Sec24c rna, Recql5 rna, Psmd6 rna, Parl rna, Rsl24d1 rna, Rnf5 rna, Mdn1 rna, Rab4b rna, Rexo1 rna, Thumpd3 rna, Atp13a2 rna, Pou2af1 rna, Timm23 rna, Chd3 rna, Tmbim6 rna, Ifrd2 rna, Srsf5 rna, Gnas rna, Smg5 rna, Hnrnpab rna, Mal rna, Pex19 rna, Srpr rna, Rnf4 rna, Olfr1163 rna, Traf2 rna, Bap1 rna, Aspa rna, Shisa5 rna, Acaca rna, Ddx50 rna, Olfr684 rna, Rbx1 rna, Coq6 rna, Dtnb rna, Eif4g1 rna, Morc2a rna, Opn5 rna, Anapc2 rna, Lrrc33 rna, Rabggtb rna, Pdia6 rna, Tcf3 rna, Glt8d1 rna, Wdr61 rna, Inhbb rna, Adnp2 rna, Ilf3 rna, Ubp1 rna, Ranbp3 rna, R3hdm1 rna, Mcm7 rna, Xrn2 rna, Hiat1 rna, Mcm4 rna, Pa2g4 rna, P2rx4 rna, Dand5 rna, Slc29a1 rna, Elovl1 rna, Ccna2 rna, Rbm38 rna, Dtymk rna, Appbp2 rna, ORF61 rna, Mef2d rna, Mkrn1 rna, Tkt rna, Ddx49 rna, Dgkz rna, Amy1 rna, Nat10 rna, Ankzf1 rna, Cabin1 rna, Ptp4a2 rna, Lactb2 rna, Pml rna, Imp3 rna, Polr2d rna, Bst2 rna, Emd rna, 2010204K13Rik rna, D4Wsu53e rna, Lrrc71 rna, Rcl1 rna, Arhgap23 rna, Ahcy rna, Bhlhe40 rna, Cyb5r1 rna, Bag3 rna, Ivns1abp rna, Lphn1 rna, Ak2 rna, Spcs3 rna, Tug1 rna, Nedd8 rna, B4galt1 rna, Pitpnm2 rna, 2410001C21Rik rna, Actc1 rna, Rasal1 rna, Rnf123 rna, TDPOZ1 rna, 1300001I01Rik rna, Xrcc6bp1 rna, Rer1 rna, Cyb5b rna, Pcnp rna, Stmn1 rna, Nup62 rna, Gna11 rna, Ncapd2 rna, Dpp7 rna, Vipas39 rna, Arfgap1 rna, Cd72 rna, Mll2 rna, Klhdc2 rna, Mll3 rna, Rmnd1 rna, 2810008D09Rik rna, Wdr77 rna, Slc35c2 rna, Tlk2 rna, Pdcd6 rna, Irf3 rna, Rgl2 rna, Rrnad1 rna, Clk1 rna, BC005624 rna, Zcchc17 rna, Fermt3 rna, Dync1li1 rna, Ing4 rna, Ace rna, Mettl22 rna, Tef rna, Dnaja3 rna, Pafah1b3 rna, Pdcd11 rna, Atp2a1 rna, Sall1 rna, Ctsa rna, Atg4d rna, Rbm6 rna, Slc25a12 rna, Psmb7 rna, Dctn2 rna, Ino80 rna, Chtop rna, Fbxl3 rna, Bmi1 rna, Csnk1d rna, Arl1 rna, Clcn4-2 rna, Tuba3a rna, Oxct1 rna, Trim25 rna, Tbc1d23 rna, Pnp rna, Mbtd1 rna, Trim11 rna, Akt3 rna, Kif1c rna, Prpsap1 rna, Smap2 rna, Larp1 rna, Olfr456 rna, Supt4h1 rna, Spata2 rna, Uhrf1bp1l rna, Sae1 rna). rna immunoprecipitation, B cell, spleen, PMID 23553835